# Galactitol-specific phosphotransferase enzyme IIB component (gatB, b2093, UniProt P37188); also called EIIB-Gat, PTS system galactitol-specific EIIB component

Organism: Escherichia coli K-12 MG1655
EC: 2.7.1.200
Location: Cytoplasm (Potential)
General function: Involved in sugar:hydrogen symporter activity
Specific function: The phosphoenolpyruvate-dependent sugar phosphotransferase system (PTS), a major carbohydrate active -transport system, catalyzes the phosphorylation of incoming sugar substrates concomitant with their translocation across the cell membrane. This system is involved in galactitol transport

## Reactions
Protein EIIB N(pi)-phospho-L-histidine/cysteine + Sucrose => protein EIIB + sugar phosphate (PMID 22102590)
Protein N(pi)-phospho-L-histidine + Sugar <=> Protein histidine + Sugar phosphate (R03076)
Galactitol + Protein N(pi)-phospho-L-histidine <=> Galactitol 1-phosphate + Protein histidine
Galactitol + HPr - phosphorylated => Galactose 1-phosphate + HPr

## Metabolites
Galactitol; Galactitol 1-phosphate; Galactose 1-phosphate; Phosphoenolpyruvic acid; Pyruvic acid; Sucrose

## Gene Ontology
Function: carbohydrate transmembrane transporter activity; cation transmembrane transporter activity; cation:sugar symporter activity; ion transmembrane transporter activity; protein-N(PI)-phosphohistidine-sugar phosphotransferase activity; solute:cation symporter activity; substrate-specific transmembrane transporter activity; sugar:hydrogen symporter activity; transmembrane transporter activity; transporter activity
Process: carbohydrate transport; establishment of localization; phosphoenolpyruvate-dependent sugar phosphotransferase system; transport

## References
PMID 9278503, PMID 16738553, PMID 9097040, PMID 7772602, PMID 9868784